Organism: Homo sapiens
Source: UniProt family, subfamily

Members (2):
METAP1, METAP1D

Category: Methionine aminopeptidase type 1